Reaction: 1,2-Diacyl-sn-glycerol(18:1(9Z)/20:5(5Z,8Z,11Z,14Z,17Z)) (MNXM1091549) + Phosphatidylcholine(14:0/22:6(4Z,7Z,10Z,13Z,16Z,19Z)) (MNXM1093716) = 1-14:0-2-lysophosphatidylcholine (MNXM1091648) + Triacylglycerol (18:1(9Z)/20:5(5Z,8Z,11Z,14Z,17Z)/22:6(4Z,7Z,10Z,13Z,16Z,19Z)) (MNXM1094219)
Not balanced or not checked.
Compounds:
- 1,2-Diacyl-sn-glycerol(18:1(9Z)/20:5(5Z,8Z,11Z,14Z,17Z)) (MNXM1091549; biggM:12dgr1819Z205n3)
- Phosphatidylcholine(14:0/22:6(4Z,7Z,10Z,13Z,16Z,19Z)) (MNXM1093716; biggM:pc140226n3)
- 1-14:0-2-lysophosphatidylcholine (MNXM1091648; biggM:1agpc140)
- Triacylglycerol (18:1(9Z)/20:5(5Z,8Z,11Z,14Z,17Z)/22:6(4Z,7Z,10Z,13Z,16Z,19Z)) (MNXM1094219; biggM:tag1819Z205n3226n3)

The same reaction in each source database:
- BiGG: 1-14:0-2-lysophosphatidylcholine + Triacylglycerol (18:1(9Z)/20:5(5Z,8Z,11Z,14Z,17Z)/22:6(4Z,7Z,10Z,13Z,16Z,19Z)) = 1,2-Diacyl-sn-glycerol(18:1(9Z)/20:5(5Z,8Z,11Z,14Z,17Z)) + Phosphatidylcholine(14:0/22:6(4Z,7Z,10Z,13Z,16Z,19Z))

Names: Phospholipid: diacylglycerol acyltransferase (18:1(9Z)/20:5(5Z,8Z,11Z,14Z,17Z)/22:6(4Z,7Z,10Z,13Z,16Z,19Z))

Source identifiers: BiGG PLDAGAT_OLE_EPA_DHA_PC_1_c
MetaNetX MNXR161772
